Li2006_QuorumSensing (BioModels MODEL8262229752)

Publication: PMID 17170762


Species
- Nutrients: initial 28350
- Met: initial 2248
- SAM: initial 10000
- SAH: initial 320
- Decarb_SAM: initial 220
- Putrescine: initial 4400
- Pfs_mRNA: initial 32
- pfs_gene: initial 1
- Pfs_prot: initial 800
- Adenine: initial 596
- SRH: initial 300
- LuxS_gene: initial 1
- LuxS_mRNA: initial 16
- LuxS_prot: initial 400
- DPD: initial 300
- Homocys: initial 300
- MTA: initial 296
- Spermidine: initial 940
- MTR: initial 180
- AI2_intra: initial 60
- AI2_extra: initial 60

Reactions
1. bio_reac: Nutrients => Met
   rate = b_reac_r * Nutrients
2. AdoMet: Met => SAM
   rate = AdoMet_r * Met
3. MethyTrans: SAM => SAH
   rate = Methy_trans * SAM
4. SAM_Decarb: SAM => Decarb_SAM
   rate = SAM_Dec * SAM
5. SpeE_syn: Decarb_SAM + Putrescine => MTA + Spermidine
   rate = SpeE_syn_r * Decarb_SAM * Putrescine
6. Spermi_util: Spermidine => (nothing)
   rate = Spermi_uti * Spermidine
7. MTR_syn: MTA + Pfs_prot => MTR + Adenine + Pfs_prot
   rate = MTR_syn_r * Pfs_prot * MTA
8. MTR_excret: MTR => (nothing)
   rate = MTR_e * MTR
9. Polyamine_util: Adenine => (nothing)
   rate = Polyamine_uti * Adenine
10. Pfs_prot_deg: Pfs_prot => (nothing)
   rate = Pfs_prot_d * Pfs_prot
11. pfs_translation: Pfs_mRNA => Pfs_prot + Pfs_mRNA
   rate = pfs_transl * Pfs_mRNA
12. Pfs_mRNA_deg: Pfs_mRNA => (nothing)
   rate = pfs_mRNA_d * Pfs_mRNA
13. pfs_transcription: pfs_gene => Pfs_mRNA + pfs_gene
   rate = pfs_transc
14. SAH_Hydro: SAH + Pfs_prot => SRH + Adenine + Pfs_prot
   rate = SAH_Hydro_r * SAH * Pfs_prot
15. SRH_cleave: LuxS_prot + SRH => LuxS_prot + Homocys + DPD
   rate = SRH_cleav * LuxS_prot * SRH
16. Met_recover: Homocys => Met
   rate = Met_recov * Homocys
17. DPD_deg: DPD => (nothing)
   rate = DPD_deg_r * DPD
18. LuxS_prot_deg: LuxS_prot => (nothing)
   rate = LuxS_prot_d * LuxS_prot
19. LuxS_translation: LuxS_mRNA => LuxS_prot + LuxS_mRNA
   rate = LuxS_transl * LuxS_mRNA
20. LuxS_mRNA_deg: LuxS_mRNA => (nothing)
   rate = LuxS_mRNA_d * LuxS_mRNA
21. LuxS_transcription: LuxS_gene => LuxS_gene + LuxS_mRNA
   rate = LuxS_transc
22. AI2_syn: DPD => AI2_intra
   rate = AI2_syn_r * DPD
23. AI2_excret: AI2_intra => AI2_extra
   rate = AI2_excret_r * AI2_intra
24. AI2_trans: AI2_extra => AI2_intra
   rate = AI2_trans_r * AI2_extra
25. AI2_phos: AI2_intra => (nothing)
   rate = AI2_phos_r * AI2_intra

Parameters
AI2_trans_r = 0; AI2_phos_r = 0; AI2_excret_r = 0.25; AI2_syn_r = 0.00067; AdoMet_r = 0.962; DPD_deg_r = 0.005; LuxS_mRNA_d = 0.03; LuxS_prot_d = 0.012; LuxS_transc = 1.25; LuxS_transl = 0.74; MTR_e = 0.02; MTR_syn_r = 2.21e-05
Met_recov = 0.35; Methy_trans = 0.15; Pfs_prot_d = 0.003; Polyamine_uti = 0.15; SAH_Hydro_r = 0.00055; SAM_Dec = 0.055; SRH_cleav = 0.00224; SpeE_syn_r = 4.03e-06; Spermi_uti = 0.0208; b_reac_r = 0.01; pfs_mRNA_d = 0.022; pfs_transc = 2.1
pfs_transl = 0.54